2-(4-morpholino)ethyl-1-phenylcyclohexane-1-carboxylate
organism not stated, Comparative Toxicogenomics Database, MeSH C071738

Interactions in context:
- 2-(4-morpholino)ethyl-1-phenylcyclohexane-1-carboxylate binds to and results in increased activity of SIGMAR1 protein (PMID 16012353, 18173806)
